Vitamin B2 (riboflaavin) biosynthesis in Acetobacter fabarum
Subsystem of Ankrah2021 - Genome scale metabolic model of Drosophila gut microbe Acetobacter fabarum (BioModels MODEL2002040002), a genome-scale metabolic model of Acetobacter fabarum. It holds 8 reactions and 7 genes.

reaction | equation | compartment | EC | gene rule | PMID
GTP cyclohydrolase II | GTP + 3 H2O → 2,5-Diamino-6-(ribosylamino)-4-(3H)-pyrimidinone 5-phosphate + Formate + 2 H+ + Diphosphate | cytoplasm | 3.5.4.25 | HK20_12115 | -
Diaminohydroxyphosphoribosylaminopyrimidine deaminase | 2,5-Diamino-6-(ribosylamino)-4-(3H)-pyrimidinone 5-phosphate + H2O + H+ → 5-Amino-6-(5-phosphoribosylamino)uracil + Ammonium | cytoplasm | 3.5.4.26 | HK20_12125 | -
5-amino-6-(5-phosphoribosylamino)uracil reductase | 5-Amino-6-(5-phosphoribosylamino)uracil + H+ + NADPH → 5-Amino-6-(5-phosphoribitylamino)uracil + NADP+ | cytoplasm | 1.1.1.193 | HK20_12125 | -
Pyrimidine phosphatase | 5-Amino-6-(5-phosphoribitylamino)uracil + H2O → 4-(1-D-Ribitylamino)-5-aminouracil + Phosphate | cytoplasm | 3.1.3.- | fig|1670660.4.peg.2493 and HK20_04315 | -
Riboflavin synthase | 4-(1-D-Ribitylamino)-5-aminouracil + 3,4-dihydroxy-2-butanone 4-phosphate → 6,7-Dimethyl-8-(1-D-ribityl)lumazine + 2 H2O + Phosphate | cytoplasm | 2.5.1.78 | HK20_12110 | -
Riboflavin synthase | 2 6,7-Dimethyl-8-(1-D-ribityl)lumazine → 4-(1-D-Ribitylamino)-5-aminouracil + Riboflavin | cytoplasm | 2.5.1.9 | HK20_12120 | -
Riboflavin kinase | ATP + Riboflavin → ADP + FMN + H+ | cytoplasm | 2.7.1.26 | HK20_10160 | -
3,4-Dihydroxy-2-butanone-4-phosphate synthase | D-Ribulose 5-phosphate → 3,4-dihydroxy-2-butanone 4-phosphate + Formate + H+ | cytoplasm | 4.1.99.12 | HK20_12115 | -